[5-(aminomethyl)furan-3-yl]methyl phosphate kinase
EC 2.7.4.31
Class: Transferases > Transferring phosphorus-containing groups > Phosphotransferases with a phosphate group as acceptor
Systematic name: ATP:[5-(aminomethyl)furan-3-yl]methyl-phosphate phosphotransferase
Also called: MfnE

## Reaction
* ATP + [5-(aminomethyl)furan-3-yl]methyl phosphate = ADP + [5-(aminomethyl)furan-3-yl]methyl diphosphate

## Reactions in KEGG
* [5-(Aminomethyl)furan-3-yl]methyl phosphate + ATP <=> [5-(Aminomethyl)furan-3-yl]methyl diphosphate + ADP (R11039)

## Substrates
* ATP; [5-(aminomethyl)furan-3-yl]methyl phosphate

## Products
* ADP; [5-(aminomethyl)furan-3-yl]methyl diphosphate

## Pathways
* Methane metabolism (map00680)
* Metabolic pathways (map01100)

## Comment
* Requires Mg2+. The enzyme, isolated from the archaeon Methanocaldococcus jannaschii, participates in the biosynthesis of the methanofuran cofactor.

## Orthologs
* 5-(aminomethyl)-3-furanmethanol phosphate kinase (mfnE, K07144)

## History
* EC 2.7.4.31 created 2015

## References
* Wang Y et al. Identification of the Final Two Genes Functioning in Methanofuran Biosynthesis in Methanocaldococcus jannaschii. J Bacteriol 197:2850-8 (2015) PMID:26100040
